Organism: Yersinia pseudotuberculosis serotype I (strain IP32953)

Sub-pathway: CoA from (R)-pantothenate
Step 1 of 5: Pantothenate kinase, gene coaA (YPTB0274), UniProt Q66FR1, EC 2.7.1.33
  (R)-pantothenate + ATP = (R)-4'-phosphopantothenate + ADP + H(+) [RHEA:16373]
  Location: Cytoplasm
  Evidence for the pathway: by sequence model
Step 4 of 5: Phosphopantetheine adenylyltransferase, gene coaD (YPTB0050), UniProt Q66GD2, EC 2.7.7.3
  (R)-4'-phosphopantetheine + ATP + H(+) = 3'-dephospho-CoA + diphosphate [RHEA:19801]
  Cofactors: Mg(2+)
  Location: Cytoplasm
  Function: Reversibly transfers an adenylyl group from ATP to 4'-phosphopantetheine, yielding dephospho-CoA (dPCoA) and pyrophosphate.
  Evidence for the pathway: by sequence model
Step 5 of 5: Dephospho-CoA kinase, gene coaE (YPTB0702), UniProt Q66EJ1, EC 2.7.1.24
  3'-dephospho-CoA + ATP = ADP + CoA + H(+) [RHEA:18245]
  Location: Cytoplasm
  Function: Catalyzes the phosphorylation of the 3'-hydroxyl group of dephosphocoenzyme A to form coenzyme A.
  Evidence for the pathway: by sequence model

Pathway: coenzyme A biosynthesis (cofactor biosynthesis) in Yersinia pseudotuberculosis serotype I (strain IP32953).
